MXD4 (MAX dimerization protein 4)
Homo sapiens, HTRIdb

Content: experimentally verified transcription factor binding to human genes, grouped by technique and paper

Electrophoretic Mobility Shift Assay, PMID 19789310 (1):
- ODC1 (ornithine decarboxylase 1)
